# Withdrawal Symptoms
Organism: Homo sapiens
Source: DisGeNet, disease

Members (53):
- ADCY1, ADCY8, ADORA1, ADORA2A, ARL6IP5, AVP, BDNF, CCKBR, CHRM5, CHRNA5, CHRNA6, CHRNA7, CHRNB2, CHRNB4, CNR1, CREB1, CRH, CRP, DRD2, FAAH, FOS, GNAI1, GNAO1, GNAS, GRIA1, GRIA2, GRIN2A, HCRT, HCRTR1, HRH1, HRH2, HTR2C, IFNA2, MAPK1, MAPK3, MMP9, NOS2, NPTX2, NPY, NPY2R, OPRD1, OPRK1, OPRL1, PER1, PER2, PER3, PNOC, POMC, PRL, REN
- SLC6A1, SLC6A4, TACR1